Tmtc1 (MGI:MGI:3039590)
GO-CAM causal activity model. Organism: Mus musculus.

Other statements:
- Tmtc1 (located in mitochondrion) [high throughput direct assay: PMID 18614015]